Pathway figure: Intercellular signal transduction of Cer16:0
Paper: Exploring Ceramide C16:0 as a Novel Biomarker and Therapeutic Target for Atherosclerosis. Tingting Chen, et al. J Am Heart Assoc. 2026 Jan 06;15(2). PMC12919495, F1
Automatic matches of the figure's words to Homo sapiens gene names (unchecked): P2RY6, CYSLTR2, FPR2

Caption: Due to its strong hydrophobicity, Cer16:0 cannot readily diffuse into cells directly. Instead, EVs and lipoprotein (eg, HDL) facilitate its cellular uptake. Once internalized, Cer16:0 can induce EC apoptosis by triggering eNOS uncoupling and PP2A dysfunction, while also promoting ERS. Additionally, Cer16:0 can directly bind to specific cell surface receptors, including CYSLTR2 and P2RY6 on ECs and macrophages, as well as FPR2 on adipocytes. This interaction activates downstream Gq protein‐coupled and Gi‐cAMP signaling pathways, leading to the release of proinflammatory cytokines and suppression of energy metabolism‐related genes (eg, UCP1). Collectively, these mechanisms drive the development of atherosclerosis. × represents inhibition of expression. ASMase indicates acid sphingomyelinase; Cer16:0, ceramide C16; CYSLTR2, cysteinyl leukotriene receptor 2; ECs, endothelial cells; eNOS, endothelial nitric oxide synthase; ERS, endoplasmic reticulum stress; EVs, extracellular vesicles; FPR2, formyl peptide receptor 2; HDL, high‐density lipoprotein; IL‐6, interleukin‐6; P2RY6, purinergic receptor; and PP2A, TNF‐α, tumor necrosis factor alpha
